Pathway figure: Mechanistic understanding of Beta-cryptoxanthin and lycopene in cancer prevention in animal models
Paper: Mechanistic understanding of β-cryptoxanthin and lycopene in cancer prevention in animal models. Ji Ye Lim, et al. Biochim Biophys Acta Mol Cell Biol Lipids. ;1865(11):158652-158652. PMC7415495, F4

Caption: Molecular mechanisms by which apo-10’-lycopenoic acid up-regulates PPARγ signaling pathway and inhibits tumor progression and metastasis (modified from [])
